Pyridoxal 5'-phosphate salvage in Shewanella halifaxensis (strain HAW-EB4)

Class: Cofactor metabolism

Sub-pathway: pyridoxal 5'-phosphate from pyridoxamine 5'-phosphate
Step 1 of 1: Pyridoxine/pyridoxamine 5'-phosphate oxidase, gene pdxH (Shal_1806), UniProt B0TQX6, EC 1.4.3.5
  pyridoxamine 5'-phosphate + O2 + H2O = pyridoxal 5'-phosphate + H2O2 + NH4(+) [RHEA:15817]
  pyridoxine 5'-phosphate + O2 = pyridoxal 5'-phosphate + H2O2 [RHEA:15149]
  Cofactors: FMN
  Evidence for the pathway: by sequence model

Sub-pathway: pyridoxal 5'-phosphate from pyridoxine 5'-phosphate
Step 1 of 1: Pyridoxine/pyridoxamine 5'-phosphate oxidase, gene pdxH (Shal_1806), UniProt B0TQX6, EC 1.4.3.5
  pyridoxamine 5'-phosphate + O2 + H2O = pyridoxal 5'-phosphate + H2O2 + NH4(+) [RHEA:15817]
  pyridoxine 5'-phosphate + O2 = pyridoxal 5'-phosphate + H2O2 [RHEA:15149]
  Cofactors: FMN
  Evidence for the pathway: by sequence model
